ugpC, sn-glycerol-3-phosphate ABC transporter ATPase (Escherichia coli K-12)

Lipid-related gene in the LIPID MAPS Proteome Database (LMP007568). Gene ID 947953. UniProt P10907.

Synonyms: ECK3434; JW3415
Summary: Pho regulon. [More information is available at EcoGene: EG11048]. The UgpABCE glycerol-3-phosphate uptake system is a member of the ATP-Binding Cassette (ABC) Superfamily . [More information is available at EcoCyc: EG11048].
Catalytic Activity: ATP + H(2)O + glycerol-3-phosphate(Out) = ADP + phosphate + glycerol-3-phosphate(In). {ECO:0000255 HAMAP- Rule:MF_01727}.
Enzyme Regulation: Activated by gluconate, inhibited by fumarate and internal phosphate. Internal phosphate may bind to UgpC and reduce its affinity for UgpA and UgpE. {ECO:0000269 PubMed:363686}.
Function: Part of the ABC transporter complex UgpABCE involved in sn-glycerol-3-phosphate import. Responsible for energy coupling to the transport system (Probable). Can also transport glycerophosphoryl diesters. {ECO:0000255 HAMAP-Rule:MF_01727, ECO:0000269 PubMed:2842304, ECO:0000269 PubMed:363686, ECO:0000269 PubMed:7042685, ECO:0000269 PubMed:8282692, ECO:0000269 PubMed:8407831, ECO:0000305}.
Induction: Induced by phosphate starvation, via PhoB. Also induced by carbon starvation, via the cAMP receptor protein (CRP). {ECO:0000269 PubMed:1987150, ECO:0000269 PubMed:2842304, ECO:0000269 PubMed:7042685}.
Similarity: Belongs to the ABC transporter superfamily. sn- glycerol-3-phosphate importer (TC 3.A.1.1.3) family. {ECO:0000255 HAMAP-Rule:MF_01727}.
Similarity: Contains 1 ABC transporter domain. {ECO:0000255 HAMAP- Rule:MF_01727}.
Subcellular Location: Cell inner membrane; Peripheral membrane protein.
Subunit: The complex is composed of two ATP-binding proteins (UgpC), two transmembrane proteins (UgpA and UgpE) and a solute- binding protein (UgpB). {ECO:0000255 HAMAP-Rule:MF_01727}.
KEGG pathways: ABC transporters; Putative sn-glycerol-phosphate transport system
GO function: ATP binding (IEA); glycerol-3-phosphate-transporting ATPase activity (IEA)
GO process: carbohydrate transport (IEA); glycerol-3-phosphate transport (IDA); glycerophosphodiester transport (IDA)
GO component: ATP-binding cassette (ABC) transporter complex, substrate-binding subunit-containing (IDA)
Domains: AAA+ ATPase domain; ABC transporter, conserved site; ABC_G3P_import_ATP-bd; ABC_transporter-like; Mo/tungstate-bd_C_term_dom; Nucleic acid-binding, OB-fold; P-loop containing nucleoside triphosphate hydrolase; Transp-assoc_OB_typ2